Slc6a20b (MGI:MGI:1336891)
GO-CAM causal activity model. Organism: Mus musculus.

Annotated activities:
- Slc6a20b acts causally upstream of or within transport [author statement supported by traceable reference: PMID 9932288]
- Slc6a20b has protein binding; input Cltrn; occurs in metanephros [physical interaction: PMID 17167413]
Other statements:
- Slc6a20b (located in brush border membrane (part of metanephros)) [direct assay: PMID 17167413]
- Slc6a20b (located in plasma membrane) [direct assay: PMID 9932288]